Relations of Homo sapiens PCGF2 in Comparative Toxicogenomics Database, through Pathway Commons
This database curates links between chemicals and genes. Its gene-to-gene pairs are inferred by rule, often only because both genes are linked to the same chemical, so the cited papers may not show a direct effect.

PCGF2 has its expression controlled by NOG [PMID 27188386].
PCGF2 is affected by (-)-demecolcine [PMID 23649840]; (-)-epigallocatechin 3-gallate [PMID 22079256]; 2-methylcholine [PMID 21179406]; Aroclor 1254 [PMID 16934159]; CGP 52608 [PMID 28238834]; Vincristine [PMID 23649840]; cadmium atom [PMID 35301059]; cannabidiol [PMID 27918106]; dicrotophos [PMID 28302478]; dimethylarsinous acid [PMID 23487506]; dorsomorphin [PMID 27188386]; formaldehyde [PMID 23649840]; ozone [PMID 23033980]; paracetamol [PMID 22230336, 33387578]; phenylmercury acetate [PMID 26272509, 27188386]; piroxicam [PMID 21858171]; potassium chromate [PMID 22079256]; succimer [PMID 26378955]; trichostatin A [PMID 24935251]; valproic acid [PMID 23179753, 25979313, 26272509, 27188386, 28001369, 29154799]; vorinostat [PMID 27188386].
PCGF2 is in a complex with RORA.